CsrB decay is regulated in response to carbon availability through its effect on CsrA and CsrD antagonism
Antagonistic control of the turnover pathway for the global regulatory sRNA CsrB by the CsrA and CsrD proteins. Christopher A. Vakulskas, et al. Nucleic Acids Res. 2016 Sep 19;44(16):7896-7910. PMC5027483, F8

CsrB decay is regulated in response to carbon availability through its effect on CsrA and CsrD antagonism. The phosphorylation state of the PTS protein EIIAGlc serves as an indicator of carbon availability. P-EIIAGlc predominates when a preferred carbon source such as glucose is unavailable, and in this form is unable bind to CsrD. During glucose transport, EIIAGlc becomes dephosphorylated and able to bind to CsrD and potentiate CsrB decay. CsrA binding to CsrB protects it from RNase E cleavage in the absence of CsrD-EIIAGlc. A broken line indicates that the molecular mechanism of CsrD remains to be determined. RNase E, PNPase and other nucleases degrade CsrB to nucleotides (NTDs).
